MNXR206083: reaction in the MetaNetX namespace

Reaction: PMF [side 1] + Misonidazole Glucuronide [side 1] = PMF [side 2] + Misonidazole Glucuronide [side 2]
Mass and charge balanced. Transport between compartments.

The same reaction in each source database:
- VMH MISO_GLCt2: h [extracellular] + Misonidazole Glucuronide [extracellular] => h [cytosol] + Misonidazole Glucuronide [cytosol]
- VMH MISO_GLCt2pp: h [periplasm] + Misonidazole Glucuronide [periplasm] => h [cytosol] + Misonidazole Glucuronide [cytosol]
